Leucine catabolism
Signed pathway graph from Reactome. Organism: Homo sapiens.

ATP activates or gives rise to (+) 3-Methylglutaconyl-CoA; ADP; phosphate; H2O
CO2 activates or gives rise to (+) 3-Methylglutaconyl-CoA; ADP; phosphate; H2O
2-Oxoglutarate activates or gives rise to (+) L-Glutamate; 2-Oxoisocaproate
FAD activates or gives rise to (+) FADH2; 3-Methylcrotonyl-CoA
Isovaleryl-CoA activates or gives rise to (+) FADH2; 3-Methylcrotonyl-CoA
L-Leucine activates or gives rise to (+) L-Glutamate; 2-Oxoisocaproate
AUH activates or gives rise to (+) HMG-CoA
branched-chain amino acid aminotransferase, cytosolic, holoenzyme activates or gives rise to (+) 2-Oxoisocaproate
branched-chain amino acid aminotransferase, mitochondrial, holoenzyme activates or gives rise to (+) 2-Oxoisocaproate
isovaleryl-CoA dehydrogenase, holoenzyme activates or gives rise to (+) 3-Methylcrotonyl-CoA
3-Methylcrotonyl-CoA activates or gives rise to (+) 3-Methylglutaconyl-CoA; ADP; phosphate; H2O
3-Methylglutaconyl-CoA activates or gives rise to (+) HMG-CoA
methylcrotonyl-CoA carboxylase complex activates or gives rise to (+) H2O
H2O activates or gives rise to (+) HMG-CoA

Genes (1): AUH